TFPI2: innate immunity interactions
Curated in InnateDB. Organism: Homo sapiens.

TFPI2 interacts with RELA (physical association; TFPI2 dna). chromatin immunoprecipitation assay, lymphoma cell line, PMID 12208876